The VEGF signaling pathway acting on endothelialization.Abbreviations: VEGF, vascular endothelial growth factor; VEGFR, vascular endothelial growth factor receptor; Shc, src homology 2 domain containing; RAS, family of related proteins
Nanotubular TiO2 regulates macrophage M2 polarization and increases macrophage secretion of VEGF to accelerate endothelialization via the ERK1/2 and PI3K/AKT pathways. Wei-Chang Xu, et al. Int J Nanomedicine. 2019;14:441-455. PMC6330985, F7

Schematic of the VEGF signaling pathway acting on endothelialization.Abbreviations: VEGF, vascular endothelial growth factor; VEGFR, vascular endothelial growth factor receptor; Shc, src homology 2 domain containing; RAS, family of related proteins.
